Benzylamine
Organism: Homo sapiens

Receptors in cell-cell communication lists:
1. NPY1R (Neuropeptide Y receptor type 1): listed by MetaLinksDB; metabolite inhibition; score 800